Organism: Staphylococcus epidermidis (strain ATCC 35984 / DSM 28319 / BCRC 17069 / CCUG 31568 / BM 3577 / RP62A)

Sub-pathway: D-fructose 6-phosphate from N-acetylneuraminate
Step 5 of 5: Glucosamine-6-phosphate deaminase, gene nagB (SERP0215), UniProt Q5HRH8, EC 3.5.99.6
  alpha-D-glucosamine 6-phosphate + H2O = beta-D-fructose 6-phosphate + NH4(+) [RHEA:12172]
  Evidence for the pathway: by sequence model

Pathway: N-acetylneuraminate degradation (amino-sugar metabolism) in Staphylococcus epidermidis (strain ATCC 35984 / DSM 28319 / BCRC 17069 / CCUG 31568 / BM 3577 / RP62A).
